Organism: Symbiobacterium thermophilum (strain DSM 24528 / JCM 14929 / IAM 14863 / T)

Member: Glycerol-3-phosphate dehydrogenase [NAD(P)+], gene gpsA (STH1681), UniProt Q67NS7, EC 1.1.1.94
  dihydroxyacetone phosphate + NADH + H(+) => sn-glycerol 3-phosphate + NAD(+) [RHEA:11092]
  dihydroxyacetone phosphate + NADPH + H(+) => sn-glycerol 3-phosphate + NADP(+) [RHEA:11096]
  Location: Cytoplasm
  Function: Catalyzes the reduction of the glycolytic intermediate dihydroxyacetone phosphate (DHAP) to sn-glycerol 3-phosphate (G3P), the key precursor for phospholipid synthesis.
  Evidence for the pathway: by sequence model

Pathway: glycerophospholipid metabolism (membrane lipid metabolism) in Symbiobacterium thermophilum (strain DSM 24528 / JCM 14929 / IAM 14863 / T).
